YNCD0014C (SGD:S000006694)
GO-CAM causal activity model. Organism: Saccharomyces cerevisiae S288C.

Annotated activities:
- YNCD0014C acts in translational elongation [PMID 9023104]
- YNCD0014C has triplet codon-amino acid adaptor activity [PMID 9023104]
Other statements:
- YNCD0014C (located in cytosol) [PMID 15706032]
- YNCD0014C (located in mitochondrion) [PMID 15706032]